4,8-dimethylnonanoyl-CoA + H2O = 4,8-dimethylnonanoate + CoA + H(+)
Rhea reaction RHEA:40223

Left side:
- 4,8-dimethylnonanoyl-CoA [4,8-dimethylnonanoyl-CoA(4-)]: CHEBI:77061; formula C32H52N7O17P3S, charge -4; SMILES CC(C)CCCC(C)CCC(=O)SCCNC(=O)CCNC(=O)[C@H](O)C(C)(C)COP(=O)([O-])OP(=O)([O-])OC[C@H]1O[C@@H](n2cnc3c(N)ncnc32)[C@H](O)[C@@H]1OP(=O)([O-])[O-]
- H2O [water]: CHEBI:15377; formula H2O, charge 0; SMILES O
Right side:
- 4,8-dimethylnonanoate: CHEBI:77063; formula C11H21O2, charge -1; SMILES CC(C)CCCC(C)CCC(=O)[O-]
- CoA [coenzyme A(4−)]: CHEBI:57287; formula C21H32N7O16P3S, charge -4; SMILES CC(C)(COP(=O)([O-])OP(=O)([O-])OC[C@H]1O[C@@H](n2cnc3c(N)ncnc32)[C@H](O)[C@@H]1OP(=O)([O-])[O-])[C@@H](O)C(=O)NCCC(=O)NCCS
- H(+) [hydron]: CHEBI:15378; formula H, charge 1; SMILES [H+]
Reaction SMILES (left to right): CC(C)CCCC(C)CCC(=O)SCCNC(=O)CCNC(=O)[C@H](O)C(C)(C)COP(=O)([O-])OP(=O)([O-])OC[C@H]1O[C@@H](N2C=NC3=C2N=CN=C3N)[C@H](O)[C@@H]1OP(=O)([O-])[O-].[H]O[H]>>CC(C)CCCC(C)CCC(=O)[O-].CC(C)(COP(=O)([O-])OP(=O)([O-])OC[C@H]1O[C@@H](N2C=NC3=C2N=CN=C3N)[C@H](O)[C@@H]1OP(=O)([O-])[O-])[C@@H](O)C(=O)NCCC(=O)NCCS.[H+]
Status: approved, chemically balanced.
Gene Ontology function: GO:0052815 medium-chain fatty acyl-CoA hydrolase activity
Specific form of: a medium-chain fatty acyl-CoA + H2O = a medium-chain fatty acid + CoA + H(+) (RHEA:68184)

Enzymes curated in Swiss-Prot (6 proteins, 4 organisms):
- Mus musculus (Mouse): Acot8, Acyl-coenzyme A thioesterase 8 (P58137; physiological direction left-to-right; experimental; PMID:11673457); Acot9, Acyl-coenzyme A thioesterase 9, mitochondrial (Q9R0X4; physiological direction left-to-right; experimental; PMID:23864032)
- Rattus norvegicus (Rat): Acot8, Acyl-coenzyme A thioesterase 8 (Q8VHK0; physiological direction left-to-right; experimental; PMID:11785945)
- Bos taurus (Bovine): ACOT9, Acyl-coenzyme A thioesterase 9, mitochondrial (Q3SWX2; physiological direction left-to-right; by similarity)
- Homo sapiens (Human): ACOT8, Acyl-coenzyme A thioesterase 8 (O14734; physiological direction left-to-right; by similarity); ACOT9, Acyl-coenzyme A thioesterase 9, mitochondrial (Q9Y305; physiological direction left-to-right; by similarity)

Literature: PMID:11785945, PMID:11673457
